Kinase: Prkg1 (protein kinase, cGMP-dependent, type I)
Species: Mus musculus
Database: PhosphoSitePlus kinase-substrate dataset
Notation: residue and position, then seven residues on each side, with modifiable residues in lower case

Substrates (19):
- Lasp1 (LIM and SH3 protein 1): T156 SSSYRRPtEQQQPQP (in vitro); T156 SSSYRRPtEQQQPQP (in vivo)
- Smad3 (SMAD family member 3): T388 GAEYRRQtVTSTPCW in MH2 (in vivo); S309 EVFAECLsDSAIFVQ in MH2 (in vivo)
- Ttn (titin): S4080 REQANLFsEWLRNID (in vitro, human kinase)
- Pde3a (phosphodiesterase 3A, cGMP inhibited): S654 REPQRKAsACGTYTS (in vivo, human kinase)
- Gabrb1 (gamma-aminobutyric acid type A receptor subunit beta 1): S434 GRIRRRAsQLKVKIP in Neur_chan_memb (in vitro)
- Prkg1 (protein kinase, cGMP-dependent, type I): S81 RTKRQAIsAEPTAFD (in vitro); T59 THIGPRTtRAQGISA (in vitro); T85 RQAFRKFtKSERSKD (in vitro); T58 RSVIRPAtQQAQKQs (in vitro); S65 tQQAQKQsAsTLQGE (in vitro)
- Ryr2 (ryanodine receptor 2, cardiac): S2807 YNRTRRIsQtsQVsI (in vitro, human kinase)
- Ssb (small RNA binding exonuclease protection factor La): S199 KNEERKQsKVEAKLK (in vitro, human kinase)
- Pde5a (phosphodiesterase 5A, cGMP-specific): S92 GAPARKIsASEFDRP (in vivo)
- Gkap1 (G kinase anchoring protein 1): S106 PNPAQKEsREENWQE (in vivo and in vitro, cow kinase)
- Trpc6 (transient receptor potential cation channel, subfamily C, member 6): T69 RLTHRRQtILREKGR (in vivo and in vitro, human kinase); T69 RLTHRRQtILREKGR (in vivo)
- Rhoa (ras homolog family member A): S188 ARRGKKKsGCLIL__ (in vivo)
- Vasp (vasodilator-stimulated phosphoprotein): S153 EHMERRVsNAGGPPA (in vivo, human kinase); S235 GAKLRKVsKQEEASG (in vivo, human kinase); S153 EHMERRVsNAGGPPA (in vivo and in vitro)
- Mybpc3 (myosin binding protein C, cardiac): S690 VTQGKkAsAGPHPDA in I-set (in vitro, human kinase)
- Trpc7 (transient receptor potential cation channel, subfamily C, member 7): T15 KNMQRRHtTLREKGR (in vivo and in vitro, human kinase)
- Pkd2 (polycystin 2, transient receptor potential cation channel): S827 HSSRRRGsIssGVsY (in vivo, human kinase); T719 KLKLKRNtVDAISES (in vivo, human kinase)
- Bad (BCL2-associated agonist of cell death): S155 GRELRRMsDEFEGsF in Bcl-2_BAD (in vitro, human kinase); S155 GRELRRMsDEFEGsF in Bcl-2_BAD (in vivo)
- Kcnma1 (potassium large conductance calcium-activated channel, subfamily M, alpha member 1): S873 HGMLRQPsITTGVNI (in vivo and in vitro); S1112 QSSSKKSsSVHSIPS (in vivo); S692 SNVKKYDsTGMFHWC (in vivo and in vitro)
- Map3k11 (mitogen-activated protein kinase kinase kinase 11): T278 LAREWHKtTQMsAAG in PK_Tyr_Ser-Thr (in vivo and in vitro, human kinase); S282 WHKtTQMsAAGTYAW in PK_Tyr_Ser-Thr (in vivo and in vitro, human kinase)
